Organism: Homo sapiens
EC: 2.7.11.1
General function: Involved in protein kinase activity
Specific function: Regulates downstream kinases in response to environmental stress. May also have a function in regulating the actin cytoskeleton
Domains: Pkinase (PF00069)

Associated metabolites:
Chloride ion; Magnesium; Adenosine triphosphate; ADP

Gene Ontology:
Function: protein serine/threonine kinase activity; protein kinase activity; atp binding; adenyl nucleotide binding; binding; catalytic activity; transferase activity; transferase activity, transferring phosphorus-containing groups; kinase activity; nucleoside binding; adenyl ribonucleotide binding; purine nucleoside binding
Process: protein amino acid phosphorylation; phosphorylation; metabolic process; phosphate metabolic process; phosphorus metabolic process; cellular metabolic process

References:
PMID 15489334, PMID 18669648, PMID 19690332, PMID 17081983, PMID 19413330, PMID 17525332, PMID 18318008, PMID 17344846, PMID 10470851, PMID 10083736, PMID 14707132, PMID 16389068

Protein: Serine/threonine-protein kinase OSR1 (gene OXSR1, UniProt O95747, HMDBP08223, locus 3p22.2); also called Oxidative stress-responsive 1 protein